Operon: plaR
Organism: Escherichia coli K-12 MG1655
Source: RegulonDB 14.5
Location: 3741684-3742532, reverse strand
Promoter sequences: the transcription start is the capital letter

Genes in order:
1. plaR (b3574): DNA-binding transcriptional repressor PlaR

Transcription units:
- plaR, from promoter plaRp (sigma70), start -86 from plaR, sequence aaacttgatttcaaatatatcgatcactttttaacaaggcaatctgattgatgaatttcaAaagacataaaaatcaattgg; repressed by PlaR, IHF, CRP-cyclic-AMP. Strong evidence, PMID 10913096.
